# CGS 15943
Type: synthetic organic

Targets:
- A1 receptor [ADORA1] (antagonist; pKi 8.5; human; PMID 9933143)
- A1 receptor [Adora1] (antagonist, non-selective; pKi 8.2; rat)
- A2A receptor [ADORA2A] (antagonist; pKi 7.7-9.4; human; PMID 9459566, 9933143, 7775460, 9179373)
- A2B receptor [ADORA2B] (antagonist, family selective; pA2 7.8; human; PMID 8937736)
- A2B receptor [Adora2b] (antagonist, non-selective; pKi 8.0; mouse; PMID 19141710)
- A2B receptor [ADORA2B] (antagonist; pKi 6.0-8.1; human; PMID 9459566, 9933143, 11266650, 15194002, 10624567, 19141710)
- A3 receptor [ADORA3] (antagonist; pKi 7.0-7.9; human; PMID 9459566, 9933143, 10779381, 8863790)